Unfolded Protein Response (UPR)

Organism: Homo sapiens
Source: Reactome R-HSA-381119; GO: endoplasmic reticulum unfolded protein response (GO:0030968)

Part of: Cellular responses to stress
Sub-pathways:
- ATF6B (ATF6-beta) activates chaperones
- ATF6 (ATF6-alpha) activates chaperones
- PERK regulates gene expression
- IRE1alpha activates chaperones
- CREB3 factors activate genes

The Unfolded Protein Response (UPR) is a regulatory system that protects the Endoplasmic Reticulum (ER) from overload. The UPR is provoked by the accumulation of improperly folded protein in the ER during times of unusually high secretion activity. Analysis of mutants with altered UPR, however, shows that the UPR is also required for normal development and function of secretory cells.
One level at which the URP operates is transcriptional and translational regulation: mobilization of ATF6, ATF6B, CREB3 factors and IRE1 leads to increased transcription of genes encoding chaperones, while mobilization of PERK (pancreatic eIF2alpha kinase, EIF2AK3) leads to phosphorylation of the translation initiation factor eIF2alpha and global down-regulation of protein synthesis.
ATF6, ATF6B, and CREB3 factors (CREB3 (LUMAN), CREB3L1 (OASIS), CREB3L2 (BBF2H7, Tisp40), CREB3L3 (CREB-H), and CREB3L4 (CREB4)) are membrane-bound transcription activators that respond to ER stress by transiting from the ER membrane to the Golgi membrane where their transmembrane domains are cleaved, releasing their cytosolic domains to transit to the nucleus and activate transcription of target genes. IRE1, also a resident of the ER membrane, dimerizes and autophosphorylates in response to ER stress. The activated IRE1 then catalyzes unconventional splicing of XBP1 mRNA to yield an XBP1 isoform that is targeted to the nucleus and activates chaperone genes.
References, PMID: 18436705, 16365312, 15952902, 27067637, 18038217, 18048764

Members (sub-pathways included) (93): ACADVL, ADD1, ARFGAP1, ASNS, ATF3, ATF4, ATF6, ATF6B, ATP6V0D1, CALR, CCL2, CEBPB, CEBPG, CREB3, CREB3L1, CREB3L2, CREB3L3, CREB3L4, CREBRF, CTDSP2, CUL7, CXCL8, CXXC1, DCP2, DCSTAMP, DCTN1, DDIT3, DDX11, DIS3, DNAJB11, DNAJB9, DNAJC3, EDEM1, EIF2AK3, EIF2S1, EIF2S2, EIF2S3, ERN1, EXOSC1, EXOSC2, EXOSC3, EXOSC4, EXOSC5, EXOSC6, EXOSC7, EXOSC8, EXOSC9, EXTL1, EXTL2, EXTL3, FKBP14, GFPT1, GOSR2, GSK3A, HDGF, HERPUD1, HSP90B1, HSPA5, HYOU1, IGFBP1, KDELR3, KHSRP, KLHDC3, LMNA, MBTPS1, MBTPS2, MYDGF, NFYA, NFYB, NFYC, PARN, PDIA5, PDIA6, PLA2G4B, PPP2R5B, PREB, SEC31A, SERP1, SHC1, SRPRA, SRPRB, SSR1, SULT1A3, SYVN1, TATDN2, TLN1, TPP1, TSPYL2, WFS1, WIPI1, XBP1, YIF1A, ZBTB17